EC 1.14.11.B19: [histone H3]-trimethyl-L-lysine56 demethylase (BRENDA)
Reaction: a [histone H3]-N6,N6,N6-trimethyl-L-lysine56 + 2-oxoglutarate + O2 = a [histone H3]-N6,N6-dimethyl-L-lysine56 + succinate + formaldehyde + CO2
Class: Oxidoreductases > Acting on paired donors, with incorporation or reduction of molecular oxygen > With 2-oxoglutarate as one donor, and incorporation of one atom of oxygen into each donor
Synonyms: JMJD2D, KDM4DL, KDM4E, lysine-specific demethylase 4E

Protein in Homo sapiens: KDM4E (B2RXH2) (cf. EC 1.14.11.65) [Jack 2013]
Natural substrates and products in Homo sapiens: trimethylation of H3K56 is removed by members of the JMJD2 family of demethylases that also target H3K9me3, reaction of EC 1.14.11.65 [Jack 2013]; [histone H3]-N6,N6,N6-trimethyl-L-lysine56 + 2 2-oxoglutarate + 2 O2 -> [histone H3]-N6-methyl-L-lysine56 + 2 succinate + 2 formaldehyde + 2 CO2 [Jack 2013]; [histone H3]-N6,N6,N6-trimethyl-L-lysine56 + 2-oxoglutarate + O2 -> [histone H3]-N6,N6-dimethyl-L-lysine56 + succinate + formaldehyde + CO2 [Jack 2013]; [histone H3]-N6,N6-dimethyl-L-lysine56 + 2-oxoglutarate + O2 -> [histone H3]-N6-methyl-L-lysine56 + succinate + formaldehyde + CO2 [Jack 2013]
Function in Homo sapiens: physiological function (overexpression of human KDM4E strongly diminishes [histone H3]-N6,N6,N6-trimethyl-L-lysine9, as well as [histone H3]-N6,N6,N6-trimethyl-L-lysine56 signals, in HeLa Kyoto cells. The loss of the respective trimethyl signal is accompanied with an increase in the monomethyl, but not dimethyl state. the activity is dependent on the enzymatic active jmjC domain) [Jack 2013]
Source tissue in Homo sapiens: brain (low expression level) [Jack 2013]; HL-60 cell (low expression level) [Jack 2013]; testis (predominant expression) [Jack 2013]; U2-OS cell (low expression level) [Jack 2013]
Names used in Homo sapiens: KDM4DL [Jack 2013]; KDM4E [Jack 2013]; lysine-specific demethylase 4E [Jack 2013]

Protein in Mus musculus: Kdm4d (Q3U2K5) (isoform JMJD2d) [Jack 2013]
Natural substrates and products in Mus musculus: trimethylation of H3K56 is removed by members of the JMJD2 family of demethylases that also target H3K9me3, reaction of EC 1.14.11.65 [Jack 2013]; [histone H3]-N6,N6,N6-trimethyl-L-lysine56 + 2 2-oxoglutarate + 2 O2 -> [histone H3]-N6-methyl-L-lysine56 + 2 succinate + 2 formaldehyde + 2 CO2 [Jack 2013]; [histone H3]-N6,N6,N6-trimethyl-L-lysine56 + 2-oxoglutarate + O2 -> [histone H3]-N6,N6-dimethyl-L-lysine56 + succinate + formaldehyde + CO2 [Jack 2013]; [histone H3]-N6,N6-dimethyl-L-lysine56 + 2-oxoglutarate + O2 -> [histone H3]-N6-methyl-L-lysine56 + succinate + formaldehyde + CO2 [Jack 2013]
Function in Mus musculus: physiological function (overexpression of mouse Jmjd2D strongly diminishes [histone H3]-N6,N6,N6-trimethyl-L-lysine9, as well as [histone H3]-N6,N6,N6-trimethyl-L-lysine56 signals, in HeLa Kyoto cells. The loss of the respective trimethyl signal is accompanied with an increase in the monomethyl, but not dimethyl state. the activity is dependent on the enzymatic active jmjC domain) [Jack 2013]
Source tissue in Mus musculus: C-127 cell [Jack 2013]; fibroblast (embryonic fibroblast cell) [Jack 2013]
Names used in Mus musculus: JMJD2D [Jack 2013]

Protein in Drosophila melanogaster: Kdm4A (Q9V333) [Colmenares 2017]
Substrates and products in Drosophila melanogaster: [histone H3]-N6,N6,N6-trimethyl-L-lysine56 + 2 2-oxoglutarate + 2 O2 -> [histone H3]-N6-methyl-L-lysine56 + 2 succinate + 2 formaldehyde + 2 CO2 [Colmenares 2017]; [histone H3]-N6,N6,N6-trimethyl-L-lysine56 + 2-oxoglutarate + O2 -> [histone H3]-N6,N6-dimethyl-L-lysine56 + succinate + formaldehyde + CO2 [Colmenares 2017]; [histone H3]-N6,N6-dimethyl-L-lysine56 + 2-oxoglutarate + O2 -> [histone H3]-N6-methyl-L-lysine56 + succinate + formaldehyde + CO2 [Colmenares 2017]
Function in Drosophila melanogaster: physiological function (KDM4A regulates heterochromatin position-effect variegation, organization of repetitive DNAs, and DNA repair. KDM4A demethylase activity is dispensable for position-effect variegation. KDM4A enzymatic activity is required to relocate heterochromatic double-strand breaks outside the domain, and for organismal survival when DNA repair is compromised. DNA damage triggers KDM4A-dependent changes in the levels of H3K56me3. In heterochromatin, KDM4A loss alters H3K9me3 but not H3K36me3 levels and KDM4A is required for demethylation of H3K56me3 during DNA damage) [Colmenares 2017]
Localisation in Drosophila melanogaster: nucleus (KDM4A predominantly localizes to heterochromatin and regulates heterochromatin position-effect variegation, organization of repetitive DNAs, and DNA repair) [Colmenares 2017]

References:
[Colmenares 2017] Colmenares, S.U.; Swenson, J.M.; Langley, S.3.; Kennedy, C.; Costes, S.V.; Karpen, G.H. Drosophila histone demethylase KDM4A has enzymatic and non-enzymatic roles in controlling heterochromatin integrity (2017), Dev. Cell, 42, 156-169 .
[Jack 2013] Jack, A.P.M.; Bussemer, S.; Hahn, M.; Pünzeler, S.; Snyder, M.; Wells, M.; Csankovszki, G.; Solovei, I.; Schotta, G.; Hake, S.B. H3K56me3 is a novel, conserved heterochromatic mark that largely but not completely overlaps with H3K9me3 in both regulation and localization (2013), PLoS ONE, 8, e51765 .